Data on one enzyme class from the literature (BRENDA) (part 2 of 6)

Substrates and products:
- 11 nonidentical amino acids, found within a hypervariable peptide segment positioned at the NH2 terminus determines whether or not an alpha(1,3)-fucosyltransferase can utilize type I acceptor substrates to form Lewis a and sialyl Lewis a moieties; Rattus norvegicus [Karaivanova 1996]
- FUT-VI catalyzes alpha1,6-fucosylation of a dansylated asparagine-linked glycopeptide, which is derived from egg yolk; Homo sapiens [Maeda 2008]
- FucT3 and FucT5 possess alpha1,4FucT activity to fucosylate type 1 chains, but FucT3, as well as FucT6, account also for alpha3-fucosylation of type 2 chain in Colo205. FucT3 alone is responsible for synthesizing Lea and (sialyl) Lewis a, (sialyl)Galb1-(Fucalpha1-4)3GlcNAcbeta-(s)Lea in Colo205; Homo sapiens [Lin 2008]
- acceptor specificity of recombinant CEFTs, CEFT-1 acts on the N-glycan pentasaccharide core acceptor Manalpha1-3(Manalpha1-6)Manbeta1-4GlcNAcbeta1-4GlcNAcbeta1-Asn, while CEFT-2 does not, overview; Caenorhabditis elegans [Nguyen 2007]
- acceptor specificity with glycoprotein and glycolipid acceptors; Homo sapiens [Johnson 1995]
- acceptor: type 2 H-oligosaccharide 8-methoxycarbonyloctyl glycoside; Homo sapiens [Holmes 1995]
- alpha1,3-fucosyltransferase VII fucosylates sialylated acceptors and produces sialyl Lewis X antigens only; Homo sapiens [Li 2010]
- assay development utilizing anion exchange chromatography; Homo sapiens [Miyashiro 2004]
- catalyzes the transfer of the L-fucose moiety from guanosine diphosphate-beta-L-fucose to acceptor sugars to form biologically important fucoglycoconjugates, including sialyl Lewis x, the enzyme processes acceptor sugars with either oxygen or sulfur in the GlcNAc ring, but a similar sugar structure with nitrogen in the GlcNAc ring, is an inhibitor; Homo sapiens [Murray 1996]
- enzyme accepts fluorescein-isothiocyanate-labeled fucose and carboxyfluorescein-labeled fucose. Fluorescein-isothiocyanate-labeled NDP-beta-L-fucose is the best of these substrates; Homo sapiens, Helicobacter pylori [Seelhorst 2015]
- enzyme utilizes only type-2 chain polylactosamines as substrates, sialylated and nonsialylated oligosaccharides are good substrates, the enzyme produces sialyl Lewis X and Lewis X determinants; Homo sapiens [Kannagi 2002a]
- fetuin and asialofetuin bearing N-linked carbohydrate chains containing the type II lactosamine core (Galbeta(1,4)GlcNAc); Homo sapiens [Hood 1998]
- lactose and its fucose-substituted derivative are very poor acceptors for the enzyme; Homo sapiens [Sarnesto 1992]
- native enzyme utilizes only type 2 acceptors. Double mutation R115W/E116D slightly increases H-type 1 activity; Bos taurus [Dupuy 1999]
- no activity with GalNAcbeta(1->4)GlcNAc-R; Schistosoma mansoni [Mickum 2016]
- no activity with Galbeta(1,3)GlcNAc, NeuAcalpha2,6Galbeta(1,4)GlcNAc, NeuAcalpha2,8NeuAc and NeuAcalpha2,6Galbeta(1,4)Glc; Homo sapiens [Johnson 1985]
- no activity with Galbeta(1-3)GlcNAc-octyl, NeuAcalpha(2,3)Galbeta(1,3)GlcNAc and Fucalpha(1,2) Galalpha(1,4)GlcNAc; Bos taurus [Laporte 2012]
- no activity with type 1 substrates; Macaca mulatta [Dupuy 2002]
- predominantly activity with sialylated or nonsialylated type-2 chain acceptors, only a low alpha(1,4)-fucosyltransferase activity with type-1 chain acceptors; Homo sapiens [Kannagi 2002b]
- the enzyme does not transfer efficiently to the isomeric oligosaccharide lacto-N-tetraose; Schistosoma mansoni [DeBose-Boyd 1996]
- the enzyme has acceptor specificity properties similar to that of the human myeloid enzyme FTIV; Schistosoma mansoni, Caenorhabditis elegans [DeBose-Boyd 1996, DeBose-Boyd 1998]
- the enzyme is active on the polylactosamine substrate having 6-sulfate modification at the GlcNAc moiety and gives rise to sialyl and nonsialyl 6-sulfo Lewis X. The enzyme is also active on alpha(1,2) fucosylated type 2 chain substrates; Homo sapiens [Kannagi 2002a]
- the enzyme shows alpha1,3- and alpha1,4-fucosyltransferase activity; Helicobacter pylori [Ma 2006]
- the recombinant enzyme has a clear preference for nonsialylated type-2 acceptors over either neutral type-1 acceptors or sialylated type-2 acceptors; Caenorhabditis elegans [DeBose-Boyd 1998]
- weak activity with type 1 substrates; Homo sapiens [Dupuy 2002]
- 6-deoxy-6-N-(2-naphthalene-2-yl-acetamide)-beta-L-galactopyranos-1-yl-guanosine 5'-diphosphate + sialyl-alpha-2,3-LacNAc-O-(CH2)3-N-dansyl -> GDP + Galbeta(1-4)-[6-deoxy-6-N-(2-naphthalene-2-yl-acetamide)-L-Galbeta(1-3)]GlcNAc-O-(CH2)3-N-dansyl (via intermediate 6-azid0-1,2,3,4-tetra-O-benzoyl-6-deoxy-beta-L-galactopyranose, 6-deoxy-6-N-(2-naphalene-2-yl-acetamide)-beta-L-galactopyranos-1-yl-guanosine 5'-diphosphate disodium salt is the most sensitive and selective donor substrate for FUT-VI among all of the GDP-Fuc analogues, including the parent GDP-Fuc, known to date); Homo sapiens [Maeda 2008]
- 6-deoxy-6-N-(2-naphthalene-2-yl-acetamide)-beta-L-galactopyranos-1-yl-guanosine 5'-diphosphate disodium salt + dansylated sialyl-alpha2,3-LacNAc -> sLex tetrasaccharide; Homo sapiens [Maeda 2008]
- GDP-6,7-dideoxy-beta-L-galacto-hept-6-enopyranose + 2-azidoethyl 2-(acetylamino)-2-deoxy-4-O-beta-D-galactopyranosyl-beta-D-glucopyranoside -> GDP + 2-azidoethyl 6,7-dideoxy-beta-L-galacto-hept-6-enopyranosyl-(1-3)-[beta-D-galactopyranosyl-(1-4)]-2-(acetylamino)-2-deoxy-beta-D-glucopyranoside; Helicobacter pylori [Wang 2009]
- GDP-6-azido-6-deoxy-beta-L-galactopyranose + 2-azidoethyl 2-(acetylamino)-2-deoxy-4-O-beta-D-galactopyranosyl-beta-D-glucopyranoside -> GDP + 2-azidoethyl -6-azido-6-deoxy-beta-L-galactopyranosyl-(1-3)-[beta-D-galactopyranosyl-(1-4)]-2-(acetylamino)-2-deoxy-beta-D-glucopyranoside; Helicobacter pylori [Wang 2009]
- GDP-6-deoxy-6-fluoro-beta-L-galactopyranose + 2-azidoethyl 2-(acetylamino)-2-deoxy-4-O-beta-D-galactopyranosyl-beta-D-glucopyranoside -> GDP + 2-azidoethyl -6-deoxy-6-fluoro-beta-L-galactopyranosyl-(1-3)-[beta-D-galactopyranosyl-(1-4)]-2-(acetylamino)-2-deoxy-beta-D-glucopyranoside; Helicobacter pylori [Wang 2009]
- GDP-6-O-methyl-beta-L-galactopyranose + 2-azidoethyl 2-(acetylamino)-2-deoxy-4-O-beta-D-galactopyranosyl-beta-D-glucopyranoside -> GDP + 2-azidoethyl 6-O-methyl-beta-L-galactopyranosyl-(1-3)-[beta-D-galactopyranosyl-(1-4)]-2-(acetylamino)-2-deoxy-beta-D-glucopyranoside; Helicobacter pylori [Wang 2009]
- GDP-alpha-D-(5-cyano)arabinopyranose + 2-azidoethyl 2-(acetylamino)-2-deoxy-4-O-beta-D-galactopyranosyl-beta-D-glucopyranoside -> GDP + 2-azidoethyl alpha-D-(5-cyano)arabinopyranosyl-(1-3)-[beta-D-galactopyranosyl-(1-4)]-2-(acetylamino)-2-deoxy-beta-D-glucopyranoside; Helicobacter pylori [Wang 2009]
- GDP-alpha-D-arabinopyranose + 2-azidoethyl 2-(acetylamino)-2-deoxy-4-O-beta-D-galactopyranosyl-beta-D-glucopyranoside -> GDP + 2-azidoethyl alpha-D-arabinopyranosyl-(1-3)-[beta-D-galactopyranosyl-(1-4)]-2-(acetylamino)-2-deoxy-beta-D-glucopyranoside; Helicobacter pylori [Wang 2009]
- GDP-alpha-L-fucose + asialofetuin -> GDP + ?; Homo sapiens, Helicobacter pylori [Seelhorst 2015]
- GDP-alpha-L-fucose + fetuin -> GDP + ?; Homo sapiens, Helicobacter pylori [Seelhorst 2015]
- GDP-alpha-L-fucose + glycoprotein gp130 -> GDP + ?; Homo sapiens, Helicobacter pylori [Seelhorst 2015]
- GDP-beta-fucose + alpha2,3-sialyl N-acetyllactosamine -> GDP + alpha1,3-fucosyl-alpha2,3-sialyl-N-acetyllactosamine (FucT-VII and FucT-IV); Homo sapiens [Miyashiro 2004]
- GDP-beta-fucose + lacto-N-neotetraose -> GDP + Galbeta1-4(Fucalpha1-3)GlcNAc; Helicobacter pylori [Bai 2019]
- GDP-beta-fucose + lactose -> GDP + alpha1,3-fucosyllactose (N-acetyllactosamine is preferred over lactose); Helicobacter pylori [Bai 2019]
- GDP-beta-fucose + N-acetyllactosamine -> GDP + alpha1,3-fucosyl-N-acetyllactosamine (FucT-VI); Homo sapiens [Miyashiro 2004]
- GDP-beta-fucose + N-acetyllactosamine -> GDP + alpha1,3-fucosyl-N-acetyllactosamine (N-acetyllactosamine is preferred over lactose. At a low GDP-fucose to acceptor ratio, the enzyme selectively fucosylates N-acetyllactosamine); Helicobacter pylori [Bai 2019]
- GDP-beta-L-fucose + 3-sulfo-Galbeta1,4GlcNAc -> ? (135% of the activity with Galbeta1,4GlcNAc); Helicobacter pylori [Ma 2006]
- GDP-beta-L-fucose + 3-sulfo-Galbeta1,4GlcNAc -> ? (72% of the activity with Galbeta1,4GlcNAc); Helicobacter pylori [Ma 2006]
- GDP-beta-L-fucose + 4-deoxy-Galbeta1,4GlcNAc -> ? (8% of the activity with Galbeta1,4GlcNAc); Helicobacter pylori [Ma 2006]
- GDP-beta-L-fucose + alpha(2,3) bisialylated biantennary glycan -> ?; Homo sapiens [Jezequel-Cuer 1993]
- GDP-beta-L-fucose + D-lactose -> GDP + 3 L-Fuc-alpha-(1->3)-[D-Gal-beta(1->4)]-D-Glc (the enzyme has very low relative substrate specificity toward D-lactose); Helicobacter pylori [Choi 2016a]
- GDP-beta-L-fucose + fetuin -> ?; Homo sapiens [Ahsen 2008]
- GDP-beta-L-fucose + fetuin-biotin -> ?; Homo sapiens [Ahsen 2008]
- GDP-beta-L-fucose + Fucalpha1,2Galbeta1,4GlcNAc -> ? (115% of the activity with Galbeta1,4GlcNAc); Helicobacter pylori [Ma 2006]
- GDP-beta-L-fucose + Fucalpha1,2Galbeta1,4GlcNAc -> ? (99% of the activity with Galbeta1,4GlcNAc); Helicobacter pylori [Ma 2006]
- GDP-beta-L-fucose + Galbeta1,4GlcNAc -> ?; Helicobacter pylori [Ma 2006]
- GDP-beta-L-fucose + Galbeta1-4GlcNAcalpha-4-nitrophenol -> GDP + Galbeta1-4(Fucalpha1-3)GlcNAcalpha-4-nitrophenol (preferred substrate of CEFT-4 and CEFT-3); Caenorhabditis elegans [Nguyen 2007]
- GDP-beta-L-fucose + Galbeta1-4GlcNAcbeta1-3Galbeta1-4Glc -> GDP + Galbeta1-4(Fucalpha1-3)GlcNAcbeta1-3Galbeta1-4Glc (activity of CEFT-3 aqnd CEFT-4); Caenorhabditis elegans [Nguyen 2007]
- GDP-beta-L-fucose + Galbeta1-4GlcNAcbeta1-3Galbeta1-4Glc -> GDP + Galbeta1-4(Fucalpha1-3)GlcNAcbeta1-3Galbeta1-4Glc (substrate of CEFT-3); Caenorhabditis elegans [Nguyen 2007]
- GDP-beta-L-fucose + GalNAcbeta1-4GlcNAcbeta1-3Galbeta1-4Glc -> GDP + GalNAcbeta1-4(Fucalpha1-3)GlcNAcbeta1-3Galbeta1-4Glc (activity of CEFT-2); Caenorhabditis elegans, Homo sapiens [Nguyen 2007, Brito 2008]
- GDP-beta-L-fucose + N-acetyl-D-lactosamine -> GDP + L-Fuc-alpha-(1->3)-[D-Gal-beta(1->4)]-D-GlcNac; Helicobacter pylori, Mus musculus [Choi 2016a, Kumar 2013]
- GDP-beta-L-fucose + N-acetyllactosamine -> GDP + ?; Homo sapiens [Seelhorst 2013]
- GDP-beta-L-fucose + Neu5Ac alpha(2,3)-Galbeta(1,4)-6-O-sulfo-GlcNAc beta-O-C3H6-biotin -> ? (i.e. 6-sulfo-3'SLN, best substrate); Homo sapiens [Ahsen 2008]
- GDP-beta-L-fucose + Neu5Ac alpha(2,3)-Galbeta(1,4)-GlcNAc beta-(1,3)-Galbeta-(1,4)-Glcbeta-O-C3H6-biotin -> ? (i.e. 3'SLNL); Homo sapiens [Ahsen 2008]
- GDP-beta-L-fucose + Neu5Ac alpha(2,3)-Galbeta(1,4)-GlcNAc beta-O-BSA-biotin -> ? (i.e. 3'SLN-BSA); Homo sapiens [Ahsen 2008]
- GDP-beta-L-fucose + Neu5Ac alpha(2,3)-Galbeta(1,4)-GlcNAc beta-O-C3H6-biotin -> ? (i.e. 3'SLN); Homo sapiens [Ahsen 2008]
- GDP-beta-L-fucose + NeuAcalpha(2,3)Galbeta(1,4)Glc -> ?; Homo sapiens [Johnson 1985]
- GDP-beta-L-fucose + NeuAcalpha2,3Galbeta1,4GlcNAc -> ? (32% of the activity with Galbeta1,4GlcNAc); Helicobacter pylori [Ma 2006]
- GDP-beta-L-fucose + NeuNAcalpha(2->3)Galbeta(1->4)GlcNAc -> GDP + NeuNAcalpha(2->3)Galbeta(1->4)[L-Fucalpha(1->3)]GlcNAc (best substrate); Bos taurus [Laporte 2012]
- GDP-beta-L-fucose + octyl Galbeta(1->4)GlcNAc -> GDP + octyl Galbeta(1->4)[L-Fucalpha(1->3)]GlcNAc; Bos taurus [Laporte 2012]
- GDP-beta-L-fucose + unsialylated biantennary glycan -> ?; Homo sapiens [Jezequel-Cuer 1993]
- GDP-beta-L-galactopyranose + 2-azidoethyl 2-(acetylamino)-2-deoxy-4-O-beta-D-galactopyranosyl-beta-D-glucopyranoside -> GDP + 2-azidoethyl beta-L-galactopyranosyl-(1->3)-[beta-D-galactopyranosyl-(1->4)]-2-(acetylamino)-2-deoxy-beta-D-glucopyranoside; Helicobacter pylori [Wang 2009]
- GDP-fucose + (-3GalNAcbeta1-4GlcNAcbeta1-)n -> GDP + (-3GalNAcbeta1-4(Fucalpha1-3)GlcNAcbeta1-)n (product: N-glycans containing poly-LDN structures are efficiently fucosylated by human FucT9 producing poly-LDNF structures, max. 4-6 repeating LDNF units); Homo sapiens [Kawar 2005]
- GDP-fucose + (Galbeta1-4Galbeta1-4GlcNAcbeta1-2Manalpha1-6[Galbeta1-4Galbeta1-4(Fucalpha1-3)GlcNAcbeta1-2Manalpha1-3])Manbeta1-4GlcNAc -> GDP + (Galbeta1-4Galbeta1-4(Fucalpha1-3)GlcNAcbeta1-2Manalpha1-6[Galbeta1-4Galbeta1-4(Fucalpha1-3)GlcNAcbeta1-2Manalpha1-3])Manbeta1-4GlcNAc (oligosaccharides are determined by a combination of exoglycosidase digestions and two-dimensional HPLC sugar mapping, most of these oligosaccharides are free form); Danio rerio [Moriguchi 2007]
- GDP-fucose + (Galbeta1-4Galbeta1-4GlcNAcbeta1-2Manalpha1-6[Galbeta1-4Galbeta1-4(Fucalpha1-3)GlcNAcbeta1-2Manalpha1-3])Manbeta1-4GlcNAcbeta1-4GlcNAc -> GDP + (Galbeta1-4Galbeta1-4(Fucalpha1-3)GlcNAcbeta1-2Manalpha1-6[GalbetaGalbeta1-4(Fucalpha1-3)GlcNAcbeta1-2Manalpha1-3])Manbeta1-4GlcNAcbeta1-4GlcNAc; Danio rerio [Moriguchi 2007]
- GDP-fucose + asialo human erythropoietin -> GDP + fucosylated asialo human erythropoietin; Homo sapiens [Brito 2007a]
- GDP-fucose + bovine asialofetuin -> GDP + fucosylated bovine asialofetuin; Homo sapiens [Brito 2007a]
- GDP-fucose + Fucalpha1-2Galbeta1-4GlcNAc -> GDP + Fucalpha1-2Galbeta1-4(Fucalpha1-3)GlcNAc; Homo sapiens [Foster 1991, Sarnesto 1992]
- GDP-fucose + Fucalpha1-2Galbeta1-4GlcNAc-O-(CH2)3NHCO(CH2)5-NH-biotin -> GDP + Fucalpha1-2Galbeta1-4(Fucalpha1-3)GlcNAc-O-(CH2)3NHCO(CH2)5-biotin; Homo sapiens [Brito 2007a]
- GDP-fucose + Fucalpha1-2Galbeta1-4GlcNAcbeta1-R -> GDP + Fucalpha1-2Galbeta1-4(Fucalpha1-3)GlcNAcbeta1-R (product: Lewis Y antigen, increased expression in cancer cells); Homo sapiens [Yang 2007]
- GDP-fucose + Galbeta(1,3)GlcNAcOMe -> GDP + Galbeta(1,4)(Fucalpha(1,3))GlcNAcOMe; Homo sapiens [Galan 2004]
- GDP-fucose + Galbeta1-4Glc -> GDP + Galbeta1-4 (Fucalpha1-3)Glc; Homo sapiens [Foster 1991]
- GDP-fucose + Galbeta1-4Glc-NAc-O-(CH2)3NHCO(CH2)5-NH-biotin -> GDP + Galbeta1-4(Fucalpha1-3)GlcNAc-O-(CH2)3NHCO(CH2)5-NH-biotin; Homo sapiens [Brito 2007a]
- GDP-fucose + Galbeta1-4GlcNAc -> GDP + Galbeta1-4 (Fucalpha1-3)GlcNAc; Homo sapiens [Foster 1991]
- GDP-fucose + Galbeta1-4GlcNAc-O-(CH2)3NHCO(CH2)5-NH-biotin -> GDP + Galbeta1-4(Fucalpha1-3)GlcNAc-O-(CH2)3NHCO(CH2)5-NH-biotin (sFUT9 efficiently fucosylates type II acceptors but not the corresponding sialylated acceptors, and only very poorly the type I (Galbeta3GlcNAc-R) related acceptors); Homo sapiens [Brito 2007a]
- GDP-fucose + Galbeta1-4GlcNAc-R -> GDP + Galbeta1-4(Fucalpha1-3)GlcNAc-R (product: Lewis x determinant); Schistosoma mansoni, Caenorhabditis elegans [DeBose-Boyd 1996, DeBose-Boyd 1998]
- GDP-fucose + Galbeta1-4GlcNAcbeta1-2Manalpha1-6(Galbeta1-4GlcNAcbeta1-2Manalpha1-3)Manbeta1-4GlcNAcbeta1-Asn -> GDP + Galbeta1-4(Fucalpha1-3)GlcNAcbeta1-2Manalpha1-6(Galbeta1-4(Fucalpha1-3)GlcNAcbeta1-2Manalpha1-3)Manbeta1-4GlcNAcbeta1-Asn; Apis mellifera [Rendic 2007b]
- GDP-fucose + Galbeta1-4GlcNAcbeta1-3Galbeta1-4Glc-PA -> GDP + Galbeta1-4(Fucalpha1-3)GlcNAcbeta1-3Galbeta1-4Glc-PA (Lacto-N-neo-tetraose is a Lewis-type FucT substrate); Apis mellifera [Rendic 2007b]
- GDP-fucose + GalNAcbeta1-4GlcNAcbeta-R -> GDP + GalNAcbeta1-4(Fucalpha1-3)GlcNAcbeta1-R; Homo sapiens [Kawar 2005]
- GDP-fucose + GalNAcbeta1-4GlcNAcbeta1-2Manalpha1-6(GalNAcbeta1-4GlcNAcbeta1-2Manalpha1-3)Manbeta1-4GlcNAcbeta1-Asn -> GDP + GalNAcbeta1-4(Fucalpha1-3)GlcNAcbeta1-2Manalpha1-6(GalNAcbeta1-4(Fucalpha1-3)GlcNAcbeta1-2Manalpha1-3)Manbeta1-4GlcNAcbeta1-Asn; Apis mellifera [Rendic 2007b]
- GDP-fucose + GalNAcbeta1-4GlcNAcbeta1-3Galbeta1-4Glc -> GDP + GalNAcbeta1-4[Fucalpha1-3]GlcNAcbeta1-3Galbeta1-4Glc (incubation with extracts from transfected COS7 cells; product: product obtained at a level of about 50% of that obtained with the acceptor GalNAcbeta1-4GlcNAcbeta1-R); Caenorhabditis elegans [DeBose-Boyd 1998]
- GDP-fucose + GalNAcbeta1-4GlcNAcbeta1-R -> GDP + GalNAcbeta1-4[Fucalpha1-3]GlcNAcbeta1-R; Caenorhabditis elegans [DeBose-Boyd 1998]
- GDP-fucose + human erythropoietin -> GDP + fucosylated human erythropoietin; Homo sapiens [Brito 2007a]
- GDP-fucose + LacNAc -> GDP + ?; Homo sapiens [Murray 1996]
- GDP-fucose + LacNAcbeta-O-(CH2)5CO2CH3 -> GDP + ?; Homo sapiens [Murray 1996]
- GDP-fucose + lacto-N-neotetraose -> GDP + ?; Homo sapiens [Sarnesto 1992]
- GDP-fucose + lacto-N-neotetraose -> GDP + lacto-N-fucopentaose III; Schistosoma mansoni, Caenorhabditis elegans [DeBose-Boyd 1996, DeBose-Boyd 1998]
- GDP-fucose + methyl beta-D-2-O-methylgalactosyl-(1-4)-2-deoxy-2-acetylamino-6-deoxy-6-formylamino-beta-D-glucopyranose -> GDP + methyl beta-D-2-O-methylgalactosyl-(1-4)-[alpha-D-fucosyl-(1-3)]-2-deoxy-2-acetylamino-6-deoxy-6-formylamino-beta-D-glucopyranose; Homo sapiens [Galan 2004]
- GDP-fucose + methyl beta-D-2-O-methylgalactosyl-(1-4)-6-O-methyl-N-acetyl-beta-D-glucosamine -> GDP + methyl beta-D-2-O-methylgalactosyl-(1-4)-[alpha-D-fucosyl-(1-3)]-6-O-methyl-N-acetyl-beta-D-glucosamine; Homo sapiens [Galan 2004]
- GDP-fucose + methyl beta-D-2-O-methylgalactosyl-(1-4)-N-acetyl-beta-D-glucosamine -> GDP + methyl beta-D-2-O-methylgalactosyl-(1-4)-[alpha-D-fucosyl-(1-3)]-N-acetyl-beta-D-glucosamine; Homo sapiens [Galan 2004]
- GDP-fucose + methyl beta-D-galactosyl-(1-4)-2-deoxy-2-acetylamino-6-deoxy-6-acetylamino-beta-D-glucopyranose -> GDP + methyl beta-D-galactosyl-(1-4)-[alpha-D-fucosyl-(1-3)]-2-deoxy-2-acetylamino-6-deoxy-6-acetylamino-beta-D-glucopyranose; Homo sapiens [Galan 2004]
- GDP-fucose + methyl beta-D-galactosyl-(1-4)-2-deoxy-2-acetylamino-6-deoxy-6-amino-beta-D-glucopyranose -> GDP + methyl beta-D-galactosyl-(1-4)-[alpha-D-fucosyl-(1-3)]-2-deoxy-2-acetylamino-6-deoxy-6-amino-beta-D-glucopyranose; Homo sapiens [Galan 2004]
- GDP-fucose + methyl beta-D-galactosyl-(1-4)-2-deoxy-2-acetylamino-6-deoxy-6-formylamino-beta-D-glucopyranose -> GDP + methyl beta-D-galactosyl-(1-4)-[alpha-D-fucosyl-(1-3)]-2-deoxy-2-acetylamino-6-deoxy-6-formylamino-beta-D-glucopyranose; Homo sapiens [Galan 2004]
- GDP-fucose + methyl beta-D-galactosyl-(1-4)-2-deoxy-2-acetylamino-6-deoxy-6-methylsulfonylamino-beta-D-glucopyranose -> GDP + methyl beta-D-galactosyl-(1-4)-[alpha-D-fucosyl-(1-3)]-2-deoxy-2-acetylamino-6-deoxy-6-methylsulfonylamino-beta-D-glucopyranose; Homo sapiens [Galan 2004]
- GDP-fucose + methyl beta-D-galactosyl-(1-4)-2-deoxy-2-acetylamino-beta-D-glucopyranosiduronic acid methyl amide -> GDP + methyl beta-D-galactosyl-(1-4)-[alpha-D-fucosyl-(1-3)]-2-deoxy-2-acetylamino-beta-D-glucopyranosiduronic acid methyl amide; Homo sapiens [Galan 2004]
- GDP-fucose + methyl beta-D-galactosyl-(1-4)-2-deoxy-2-acetylamino-beta-D-glucopyranosiduronic acid methyl ester -> GDP + methyl beta-D-galactosyl-(1-4)-[alpha-D-fucosyl-(1-3)]-2-deoxy-2-acetylamino-beta-D-glucopyranosiduronic acid methyl ester; Homo sapiens [Galan 2004]
- GDP-fucose + methyl beta-D-galactosyl-(1-4)-6-O-methyl-N-acetyl-beta-D-glucosamine -> GDP + methyl beta-D-galactosyl-(1-4)-[alpha-D-fucosyl-(1-3)]-6-O-methyl-N-acetyl-beta-D-glucosamine; Homo sapiens [Galan 2004]
- GDP-fucose + methyl beta-D-galactosyl-(1-4)-6-O-methylsulfonyl-N-acetyl-beta-D-glucosamine -> GDP + methyl beta-D-galactosyl-(1-4)-[alpha-D-fucosyl-(1-3)]-6-O-methylsulfonyl-N-acetyl-beta-D-glucosamine; Homo sapiens [Galan 2004]
- GDP-fucose + NeuAcalpha2-3Galbeta1-4GlcNAc -> GDP + NeuAcalpha2-3Galbeta1-4(Fucalpha1-3)GlcNAc; Homo sapiens [Sarnesto 1992]
- GDP-fucose + NeuAcalpha2-3Galbeta1-4GlcNAc -> GDP + NeuAcalpha2-3Galbeta1-4(Fucalpha1-3)GlcNAc (product: sialyl Lewis x); Caenorhabditis elegans [DeBose-Boyd 1998]
- GDP-fucose + NeuAcalpha2-3Galbeta1-4GlcNAc -> GDP + NeuAcalpha2-3Galbeta1-4(Fucalpha1-3)GlcNAc (rate of reaction below 5% of the rate obtained toward nonsialylated acceptor; product: sialyl Lewis x); Schistosoma mansoni [DeBose-Boyd 1996]
- GDP-fucose + sialyl-alpha-2,3-N-acetyllactosamine -> GDP + NeuNAcalpha2-3Galbeta1-4[Fucalpha1-3]GlcNAc; Homo sapiens [Salo 2005]
- GDP-L-fucose + 2'-fucosyllactose -> GDP + ? (42% of the activity with Galbeta(1,4)GlcNAc); Homo sapiens [Weston 1992a]
- GDP-L-fucose + 2-azidoethyl 2-(acetylamino)-2-deoxy-4-O-beta-D-galactopyranosyl-beta-D-glucopyranoside -> GDP + 2-azidoethyl 6-deoxy-beta-L-galactopyranosyl-(1-3)-[beta-D-galactopyranosyl-(1-4)]-2-(acetylamino)-2-deoxy-beta-D-glucopyranoside; Helicobacter pylori [Wang 2009]
- GDP-L-fucose + 3'-sialyl N-acetyl lactosamine -> GDP + ?; Homo sapiens [Jezequel-Cuer 1993]
- GDP-L-fucose + alpha(2,3)-sialyllactosamine -> GDP + ? (115% of the activity with Galbeta(1,4)GlcNAc); Homo sapiens [Johnson 1995]
- GDP-L-fucose + alpha(2,3)sialyllactosamine -> GDP + ?; Homo sapiens [Weston 1992a]
- GDP-L-fucose + alpha1 acid glycoprotein -> GDP + ? (with the major terminal structure on N-linked chains: NeuAc(2,3/6)Galbeta(1,4)GlcNAcbeta-R); Homo sapiens [Easton 1993]
- GDP-L-fucose + asialo-alpha1-acid glycoprotein -> GDP + ? (with the major terminal structure on N-linked chains: Galbeta(1,4)GlcNAcbeta-R); Homo sapiens [Easton 1993]
- GDP-L-fucose + asialo-fetuin -> GDP + ? (with the major terminal structure on N-linked chains: Galbeta(1,4)GlcNAcbeta-R); Homo sapiens [Easton 1993]
- GDP-L-fucose + asialotransferrin -> GDP + ?; Homo sapiens [Jezequel-Cuer 1993]
- GDP-L-fucose + desialylated alpha1-acid glycoprotein -> GDP + ?; Rattus norvegicus [Karaivanova 1996]
- GDP-L-fucose + fetuin -> GDP + ?; Rattus norvegicus [Karaivanova 1996]
- GDP-L-fucose + fetuin -> GDP + ? (with the major terminal structure on N-linked chains: NeuAcalpha(2,3/6)Galbeta(1,4)GlcNAcbeta-R); Homo sapiens [Easton 1993]
- GDP-L-fucose + fetuin -> GDP + alpha1,3-L-fucosyl-fetuin (FucT-VI); Homo sapiens [Miyashiro 2005]
- GDP-L-fucose + Fucalpha(1,2)Galbeta(1,3)GlcNAc-R -> GDP + ?; Homo sapiens, Macaca mulatta [Dupuy 2002]
- GDP-L-fucose + Fucalpha(1,2)Galbeta(1,4)Glc -> GDP + Fucalpha(1,2)Galbeta(1,4)(Fucalpha(1,3))Glc; Homo sapiens [Weston 1992a, Johnson 1981, Prieels 1977, Jezequel-Cuer 1993]
- GDP-L-fucose + Fucalpha(1,2)Galbeta(1,4)Glc -> GDP + Fucalpha(1,2)Galbeta(1,4)(Fucalpha(1,3))Glc (i.e. 2'-fucosyllactose, 17% of the activity with Galbeta(1,4)GlcNAc); Homo sapiens [Johnson 1985]
- GDP-L-fucose + Fucalpha(1,2)Galbeta(1,4)GlcNAc -> GDP + Fucalpha(1,2)Galbeta(1,4)(Fucalpha(1,3))GlcNAc; Homo sapiens [Johnson 1995]
- GDP-L-fucose + Fucalpha(1,2)Galbeta(1,4)GlcNAc -> GDP + Fucalpha(1,2)Galbeta(1,4)(Fucalpha(1,3))GlcNAc (162% of the activity with Galbeta(1,4)GlcNAc); Homo sapiens [Johnson 1985]
- GDP-L-fucose + Fucalpha(1,2)Galbeta(1,4)GlcNAc -> GDP + Fucalpha(1,2)Galbeta(1,4)(Fucalpha(1,3))GlcNAc (mutant enzyme A349D shows 8fold higher activity than the wild-type enzyme); Homo sapiens [Vo 1998]
- GDP-L-fucose + Fucalpha(1,2)Galbeta(1,4)GlcNAcbeta(CH2)8COOMe -> GDP + Fucalpha(1,2)Galbeta(1,4)(Fucalpha(1,3))GlcNAcbeta(CH2)8COOMe; Homo sapiens [Robinson 1994]
- GDP-L-fucose + Fucalpha(1,2)Galbeta(1,4)GlcNAcbeta-bovine-serum-albumin -> GDP + Fucalpha(1,2)Galbeta(1,4)(Fucalpha(1,3))GlcNAcbeta-bovine-serum-albumin; Homo sapiens [Hada 1995]
- GDP-L-fucose + Galalpha(1,3)Galbeta(1,4)GlcNAc-R -> GDP + ?; Homo sapiens, Macaca mulatta [Dupuy 2002]
- GDP-L-fucose + Galbeta(1,3)GlcNAc -> GDP + ? (i.e. lacto-N-biose I, 10% of the activity with Galbeta(1,4)GlcNAc); Homo sapiens [Weston 1992a]
- GDP-L-fucose + Galbeta(1,4)-Glc -> GDP + Galbeta(1,4)(Fucalpha(1,3))Glc (3% of the activity with Galbeta(1,4)GlcNAc); Homo sapiens [Johnson 1985]
- GDP-L-fucose + Galbeta(1,4)GlcNAc -> GDP + Galbeta(1,4)(Fucalpha(1,3))GlcNAc; Homo sapiens [Weston 1992a]
- GDP-L-fucose + Galbeta(1,4)GlcNAc -> GDP + Galbeta(1,4)(Fucalpha(1,3))GlcNAc (i.e. N-acetyllactosamine); Lymnaea stagnalis, Homo sapiens [Mulder 1996, Weston 1992a, Johnson 1985, Johnson 1995, Jezequel-Cuer 1993]
- GDP-L-fucose + Galbeta(1,4)GlcNAc-O(CH2)8CO2CH3 -> GDP + Galbeta(1,4)(Fucalpha(1,3))GlcNAc-O(CH2)8CO2CH3; Homo sapiens, Helicobacter pylori [Johnson 1982, Ma 2006]
- GDP-L-fucose + Galbeta(1,4)GlcNAc-R -> GDP + Galbeta(1,4)(Fucalpha(1,3))GlcNAc-R; Homo sapiens, Macaca mulatta [Dupuy 2002]
- GDP-L-fucose + Galbeta(1,4)GlcNAcbeta(1,2)Manalpha(1,6)Manbeta(1,4)GlcNAc -> GDP + Galbeta(1,4)(Fucalpha(1,3))GlcNAcbeta(1,2)Manalpha(1,6)Manbeta(1,4)GlcNAc; Homo sapiens [Easton 1993]
- GDP-L-fucose + Galbeta(1,4)GlcNAcbeta(1,3)Galbeta(1,4)Glc -> GDP + Galbeta(1,4)(Fucalpha(1,3))GlcNAcbeta(1,3)Galbeta(1,4)Glc; Homo sapiens [Johnson 1995]
- GDP-L-fucose + Galbeta(1,4)GlcNAcbeta(1,3)Galbeta(1,4)Glc -> GDP + Galbeta(1,4)(Fucalpha(1,3))GlcNAcbeta(1,3)Galbeta(1,4)Glc + Galbeta(1,4)GlcNAcbeta(1,3)Galbeta(1,4)(Fucalpha(1,3))Glc; Homo sapiens [Johnson 1981]
- GDP-L-fucose + lacto-N-biose I -> GDP + ?; Homo sapiens [Weston 1992a]
- GDP-L-fucose + lacto-N-fucopentaose I -> GDP + ?; Homo sapiens [Prieels 1977]
- GDP-L-fucose + lacto-N-fucopentaose II -> GDP + ?; Homo sapiens [Prieels 1977]
- GDP-L-fucose + lacto-N-neotetraose -> GDP + Galbeta1-4(Fucalpha1-3)GlcNAcbeta1-3Galbeta1-4Glc-pyridylamine; Apis mellifera [Rendic 2007a]
- GDP-L-fucose + lacto-N-tetraose -> GDP + ?; Homo sapiens [Prieels 1977]
- GDP-L-fucose + lactose -> GDP + ?; Homo sapiens [Johnson 1982, Prieels 1977]
- GDP-L-fucose + lactose -> GDP + ? (11% of the activity with Galbeta(1,4)GlcNAc); Homo sapiens [Weston 1992a]
- GDP-L-fucose + lactose -> GDP + ? (weak activity); Homo sapiens [Jezequel-Cuer 1993]
- GDP-L-fucose + N4-[N-acetyl-beta-D-glucosaminyl-(1-2)-alpha-D-mannosyl-(1-3)-[N-acetyl-beta-D-glucosaminyl-(1-2)-alpha-D-mannosyl-(1-6)]-beta-D-mannosyl-(1-4)-N-acetyl-beta-D-glucosaminyl-(1-4)-N-acetyl-beta-D-glucosaminyl]asparagine -> GDP + N4-[N-acetyl-beta-D-glucosaminyl-(1-2)-alpha-D-mannosyl-(1-3)-[N-acetyl-beta-D-glucosaminyl-(1-2)-alpha-D-mannosyl-(1-6)]-beta-D-mannosyl-(1-4)-N-acetyl-beta-D-glucosaminyl-(1-4)-[alpha-L-fucosyl-(1-3)]-N-acetyl-beta-D-glucosaminyl]asparagine; Homo sapiens [Foster 1991, Sarnesto 1992]
- GDP-L-fucose + NeuAcalpha(2,3)Galbeta(1,4)GlcNAc -> GDP + NeuAcalpha(2,3)Galbeta(1,4)(Fucalpha(1,3))GlcNAc; Homo sapiens [Johnson 1995]

Enzyme: EC 2.4.1.152: 4-galactosyl-N-acetylglucosaminide 3-alpha-L-fucosyltransferase.

References:
[Foster 1991] Foster, C.S.; Gillies, D.R.B.; Glick, M.C. Purification and characterization of GDP-L-Fuc-N-acetyl-beta-D-glucosaminide alpha1,3 fucosyltransferase from human neuroblastoma cells. Unusual substrate specificities of the tumor enzyme (1991), J. Biol. Chem., 266, 3526-3531.
[Sarnesto 1992] Sarnesto, A.; Kohlin, T.; Hindsgaul, O.; Vogele, K.; Blaszczyk-Thurin, M.; Thurin, J. Purification of the beta-N-acetylglucosaminide alpha 1,3-fucosyltransferase from human serum (1992), J. Biol. Chem., 267, 2745-2752.
[Murray 1996] Murray, B.W.; Takayama, S.; Schultz, J.; Wong, C.H. Mechanism and specificity of human alpha-1,3-fucosyltransferase V (1996), Biochemistry, 35, 11183-11195.
[DeBose-Boyd 1996] DeBose-Boyd, R.A.; Nyame, A.K.; Cummings, R.D. Schistosoma mansoni: characterization of an alpha 1-3 fucosyltransferase in adult parasites (1996), Exp. Parasitol., 82, 1-10.
[DeBose-Boyd 1998] DeBose-Boyd, R.A.; Nyame, A.K.; Cummings, R.D. Molecular cloning and characterization of an alpha1,3 fucosyltransferase, CEFT-1, from Caenorhabditis elegans (1998), Glycobiology, 8, 905-917.
[Karaivanova 1996] Karaivanova, V.; Mookerjea, S.; Hunt, D.; Nagpurkar, A. Characterization and purification of fucosyltransferases from the cytosol of rat colon (1996), Int. J. Biochem. Cell Biol., 28, 165-174.
[Mulder 1996] Mulder, H.; Schachter, H.; Thomas, J.R.; Halkes, K.M.; Kamerling, J.P.; Vliegenthart, J.F. Identification of a GDP-Fuc:Gal beta 1-3GalNAc-R (Fuc to Gal) alpha 1-2 fucosyltransferase and a GDP-Fuc:Gal beta 1-4GlcNAc (Fuc to GlcNAc) alpha 1-3 fucosyltransferase in connective tissue of the snail Lymnaea stagnalis (1996), Glycoconjugate J., 13, 107-113.
[Dupuy 2002] Dupuy, F.; Germot, A.; Marenda, M.; Oriol, R.; Blancher, A.; Julien, R.; Maftah, A. alpha1,4-Fucosyltransferase activity: a significant function in the primate lineage has appeared twice independently (2002), Mol. Biol. Evol., 19, 815-824.
[Weston 1992a] Weston, B.W.; Nair, R.P.; Larsen, R.D.; Lowe, J.B. Isolation of a novel human alpha (1,3)fucosyltransferase gene and molecular comparison to the human Lewis blood group alpha (1,3/1,4)fucosyltransferase gene. Syntenic, homologous, nonallelic genes encoding enzymes with distinct acceptor substrate specificities (1992), J. Biol. Chem., 267, 4152-4160.
[Vo 1998] Vo, L.; Lee, S.; Marcinko, M.C.; Holmes, E.H.; Macher, B.A. Human alpha1,3/4-fucosyltransferases II. A single amino acid at the COOH terminus of FucT III and V alters their kinetic properties (1998), J. Biol. Chem., 273, 25250-25255.
[Dupuy 1999] Dupuy, F.; Petit, J.M.; Mollicone, R.; Oriol, R.; Julien, R.; Maftah, A. A single amino acid in the hypervariable stem domain of vertebrate alpha1,3/1,4-fucosyltransferases determines the type 1/type 2 transfer. Characterization of acceptor substrate specificity of the Lewis enzyme by site-directed mutagenesis (1999), J. Biol. Chem., 274, 12257-12262.
[Johnson 1981] Johnson, P.H.; Yates, A.D.; Watkins, W.M. Human salivary fucosyltransferases: evidence for two distinct alpha-3-L-fucosyltransferase activities one or which is associated with the Lewis blood group Le gene (1981), Biochem. Biophys. Res. Commun., 100, 1611-1618.
[Johnson 1985] Johnson, P.H.; Watkins, W.M. Sialyl compounds as acceptor substrates for human alpha-3- and alpha-3/4-L-fucosyltransferases (1985), Biochem. Soc. Trans., 13, 1119-1120.
[Johnson 1982] Johnson, P.H.; Watkins, W.M. Separation of an alpha3-L-fucosyltransferase from the blood-group-Le-gene specified alpha-3/4-L-fucosyltransferase in human milk (1982), Biochem. Soc. Trans., 10, 445-446.
[Prieels 1977] Prieels, J.P.; Beyers, T.; Hill, R.L. Human milk fucosyltransferase (1977), Biochem. Soc. Trans., 5, 838-839.
[Kannagi 2002a] Kannagi, R. alpha3-Fucosyltransferase-VI (FUT6) (2002), Handbook of Glycosyltransferases and Related Genes; (Taniguchi, N. ; Honk, K. ; Fukuda, M. , eds. ), , 237-245.
[Kannagi 2002b] Kannagi, R. alpha3-Fucosyltransferase-V (FUT5) (2002), Handbook of Glycosyltransferases and Related Genes; (Taniguchi, N. ; Honk, K. ; Fukuda, M. eds.), , 232-236.
[Hood 1998] Hood, C.M.; Kelly, V.A.; Bird, M.I.; Britten, C.J. Measurement of alpha(1-3)fucosyltransferase activity using scintillation proximity (1998), Anal. Biochem., 255, 8-12.
[Hada 1995] Hada, T.; Fukui, K.; Ohno, M.; Akamatsu, S.; Yazawa, S.; Enomoto, K.; Yamaguchi, K.; Matsuda, Y.; Amuro, Y.; et al. Increased plasma alpha-(1->3)-L-fucosyltransferase activities in patients with hepatocellular carcinoma (1995), Glycoconjugate J., 12, 627-631.
[Johnson 1995] Johnson, P.H.; Donald, A.S.; Clarke, J.L.; Watkins, W.M. Purification, properties and possible gene assignment of an alpha 1,3-fucosyltransferase expressed in human liver (1995), Glycoconjugate J., 12, 879-893.
[Robinson 1994] Robinson, N.E.; de Vries, T.; Davis, R.E.; Stults, C.L.M.; Watson, S.R.; van den Eijnden, D.H.; Macher, B.A. Expression of fucosylated antigens and alpha1,3 fucosyltransferases in human leukemia cell lines (1994), Glycobiology, 4, 317-326.
[Holmes 1995] Holmes, E.H.; Xu, Z.; Sherwood, A.L.; Macher, B.A. Structure-function analysis of human alpha1->3fucosyltransferases. A GDP-fucose-protected, N-ethylmaleimide-sensitive site in FucT-III and FucT-V corresponds to Ser178 in FucT-IV (1995), J. Biol. Chem., 270, 8145-8151.
[Easton 1993] Easton, E.W.; Schiphorst, W.E.; van Drunen, E.; van der Schoot, C.E.; van den Eijnden, D.H. Human myeloid alpha 3-fucosyltransferase is involved in the expression of the sialyl-Lewis(x) determinant, a ligand for E- and P-selectin (1993), Blood, 81, 2978-2986.
[Jezequel-Cuer 1993] Jezequel-Cuer, M.; N'Guyen-Cong, H.; Biou, D.; Durand, G. Oligosaccharide specificity of normal human hepatocyte alpha1-3 fucosyltransferase (1993), Biochim. Biophys. Acta, 1157, 252-258.
[Galan 2004] Galan, M.C.; Dodson, C.S.; Venot, A.P.; Boons, G.J. Glycosyltransferase activity can be selectively modulated by chemical modifications of acceptor substrates (2004), Bioorg. Med. Chem. Lett., 14, 2205-2208.
[Kawar 2005] Kawar, Z.S.; Haslam, S.M.; Morris, H.R.; Dell, A.; Cummings, R.D. Novel poly-GalNAcbeta1-4GlcNAc (LacdiNAc) and fucosylated poly-LacdiNAc N-glycans from mammalian cells expressing beta1,4-N-acetylgalactosaminyltransferase and alpha1,3-fucosyltransferase (2005), J. Biol. Chem., 280, 12810-12819.
[Miyashiro 2005] Miyashiro, M.; Furuya, S.; Sugita, T. A high-throughput screening system for alpha1-3 fucosyltransferase-VII inhibitor utilizing scintillation proximity assay (2005), Anal. Biochem., 338, 168-170.
[Miyashiro 2004] Miyashiro, M.; Furuya, S.; Sugita, T. Development of a sensitive separation and quantification method for sialyl Lewis X and Lewis X involving anion-exchange chromatography: biochemical characterization of alpha1-3 fucosyltransferase-VII (2004), J. Biochem., 136, 723-731.
[Rendic 2007a] Rendic, D.; Klaudiny, J.; Stemmer, U.; Schmidt, J.; Paschinger, K.; Wilson, I.B. Towards abolition of immunogenic structures in insect cells: characterization of a honey-bee (Apis mellifera) multi-gene family reveals both an allergy-related core alpha1,3-fucosyltransferase and the first insect Lewis-histo-blood-group-related antigen-s [erratum: Biochem. J., 402; 603 (2007)] (2007), Biochem. J., 402, 105-115.
[Rendic 2007b] Rendic, D.; Klaudiny, J.; Stemmer, U.; Schmidt, J.; Paschinger, K.; Wilson, I.B. Towards abolition of immunogenic structures in insect cells: characterization of a honey-bee (Apis mellifera) multi-gene family reveals both an allergy-related core alpha1,3-fucosyltransferase and the first insect Lewis-histo-blood-group-related antigen-synthesizing enzyme (2007), Biochem. J., 402, 603.
[Salo 2005] Salo, H.; Sievi, E.; Suntio, T.; Mecklin, M.; Mattila, P.; Renkonen, R.; Makarow, M. Co-expression of two mammalian glycosyltransferases in the yeast cell wall allows synthesis of sLex (2005), FEMS Yeast Res., 5, 341-350.
[Ma 2006] Ma, B.; Audette, G.F.; Lin, S.; Palcic, M.M.; Hazes, B.; Taylor, D.E. Purification, kinetic characterization, and mapping of the minimal catalytic domain and the key polar goups of Helicobacter pylori alpha-(1,3/1,4)-fucosyltransferases (2006), J. Biol. Chem., 281, 6385-6394.
[Brito 2007a] Brito, C.; Gouveia, R.; Costa, J. Stable expression of an active soluble recombinant form of human fucosyltransferase IX in Spodoptera frugiperda Sf9 cells (2007), Biotechnol. Lett., 29, 1623-1630.
[Nguyen 2007] Nguyen, K.; van Die, I.; Grundahl, K.M.; Kawar, Z.S.; Cummings, R.D. Molecular cloning and characterization of the Caenorhabditis elegans alpha1,3-fucosyltransferase family (2007), Glycobiology, 17, 586-599.
[Yang 2007] Yang, X.; Zhang, Z.; Jia, S.; Liu, Y.; Wang, X.; Yan, Q. Overexpression of fucosyltransferase IV in A431 cell line increases cell proliferation (2007), Int. J. Biochem. Cell Biol., 39, 1722-1730.
[Moriguchi 2007] Moriguchi, K.; Takemoto, T.; Aoki, T.; Nakakita, S.; Natsuka, S.; Hase, S. Free oligosaccharides with Lewis x structure expressed in the segmentation period of zebrafish embryo (2007), J. Biochem., 142, 213-227.
[Ahsen 2008] Ahsen, O.; Voigtmann, U.; Klotz, M.; Nifantiev, N.; Schottelius, A.; Ernst, A.; Mueller-Tiemann, B.; Parczyk, K. A miniaturized high-throughput screening assay for fucosyltransferase VII (2008), Anal. Biochem., 372, 96-105.
[Brito 2008] Brito, C.; Kandzia, S.; Graca, T.; Conradt, H.S.; Costa, J. Human fucosyltransferase IX: specificity towards N-linked glycoproteins and relevance of the cytoplasmic domain in intra-Golgi localization (2008), Biochimie, 90, 1279-1290.
[Maeda 2008] Maeda, T.; Nishimura, S. FRET-based direct and continuous monitoring of human fucosyltransferases activity: an efficient synthesis of versatile GDP-L-fucose derivatives from abundant D-galactose (2008), Chemistry, 14, 478-487.
[Lin 2008] Lin, C.H.; Lin, C.W.; Khoo, K.H. Proteomic identification of specific glycosyltransferases functionally implicated for the biosynthesis of a targeted glyco-epitope (2008), Proteomics, 8, 475-483.
[Wang 2009] Wang, W.; Hu, T.; Frantom, P.A.; Zheng, T.; Gerwe, B.; Del Amo, D.S.; Garret, S.; Seidel, R.D.; Wu, P. Chemoenzymatic synthesis of GDP-L-fucose and the Lewis X glycan derivatives (2009), Proc. Natl. Acad. Sci. USA, 106, 16096-16101.
[Laporte 2012] Laporte, B.; Petit, D.; Rocha, D.; Boussaha, M.; Grohs, C.; Maftah, A.; Petit, J. Characterization of bovine FUT7 furthers understanding of FUT7 evolution in mammals (2012), BMC Genet., 13, 74.
[Seelhorst 2013] Seelhorst, K.; Stacke, C.; Ziegelmueller, P.; Hahn, U. N-Glycosylations of human alpha1,3-fucosyltransferase IX are required for full enzyme activity (2013), Glycobiology, 23, 559-567.
[Li 2010] Li, W.; Zhang, W.; Luo, J.; Cao, A.; Zhang, Y.; Huang, D.; Sheng, W.; Cai, S.; Li, J. Alpha1,3 Fucosyltransferase VII plays a role in colorectal carcinoma metastases by promoting the carbohydration of glycoprotein CD24 (2010), Oncol. Rep., 23, 1609-1617.
[Choi 2016a] Choi, Y.H.; Kim, J.H.; Park, B.S.; Kim, B.G. Solubilization and iterative saturation mutagenesis of alpha1,3-fucosyltransferase from Helicobacter pylori to enhance its catalytic efficiency (2016), Biotechnol. Bioeng., 113, 1666-1675.
[Mickum 2016] Mickum, M.L.; Rojsajjakul, T.; Yu, Y.; Cummings, R.D. Schistosoma mansoni alpha1,3-fucosyltransferase-F generates the Lewis X antigen (2016), Glycobiology, 26, 270-285.
[Kumar 2013] Kumar, A.; Torii, T.; Ishino, Y.; Muraoka, D.; Yoshimura, T.; Togayachi, A.; Narimatsu, H.; Ikenaka, K.; Hitoshi, S. The Lewis X-related alpha1,3-fucosyltransferase, Fut10, is required for the maintenance of stem cell populations (2013), J. Biol. Chem., 288, 28859-28868.
[Bai 2019] Bai, J.; Wu, Z.; Sugiarto, G.; Gadi, M.R.; Yu, H.; Li, Y.; Xiao, C.; Ngo, A.; Zhao, B.; Chen, X.; Guan, W. Biochemical characterization of Helicobacter pylori alpha1-3-fucosyltransferase and its application in the synthesis of fucosylated human milk oligosaccharides (2019), Carbohydr. Res., 480, 1-6 .
[Seelhorst 2015] Seelhorst, K.; Pahnke, K.; Meier, C.; Hahn, U. Tagging glycoproteins with fluorescently labeled GDP-fucoses by Using alpha1,3-fucosyltransferases (2015), ChemBioChem, 16, 1919-1924 .